Organism: Zymomonas mobilis subsp. mobilis (strain ATCC 31821 / ZM4 / CP4)

Sub-pathway: glycine from L-serine
Step 1 of 1: Serine hydroxymethyltransferase, gene glyA (ZMO1201), UniProt Q5NN85, EC 2.1.2.1
  (6R)-5,10-methylene-5,6,7,8-tetrahydrofolate + glycine + H2O = (6S)-5,6,7,8-tetrahydrofolate + L-serine [RHEA:15481]
  Cofactors: pyridoxal 5'-phosphate
  Location: Cytoplasm
  Function: Catalyzes the reversible interconversion of serine and glycine with tetrahydrofolate (THF) serving as the one-carbon carrier. This reaction serves as the major source of one-carbon groups required for the biosynthesis of purines, thymidylate, methionine, and other important biomolecules. Also exhibits THF-independent aldolase activity toward beta-hydroxyamino acids, producing glycine and aldehydes, via a retro-aldol mechanism.
  Evidence for the pathway: by sequence model

Pathway: glycine biosynthesis (amino-acid biosynthesis) in Zymomonas mobilis subsp. mobilis (strain ATCC 31821 / ZM4 / CP4).
